MNXR205938: reaction in the MetaNetX namespace

Reaction: 1-(9Z,12Z)-octadecadienoyl-sn-glycero-3-phosphocholine + cholesterol ester = Phosphatidylcholine + cholesterol
Not balanced or not checked.
Compounds:
- 1-(9Z,12Z)-octadecadienoyl-sn-glycero-3-phosphocholine (MNXM1107799; chebi:28733), C26H50NO7P, charge 0, SMILES CCCCC/C=C\C/C=C\CCCCCCCC(=O)OC[C@@H](O)COP(=O)([O-])OCC[N+](C)(C)C
- cholesterol ester (MNXM1564118; vmhM:xolest2_hs), C28H45O2*, charge 0, SMILES [*]C(=O)O[C@H]1CC[C@@]2(C)C(=CC[C@H]3[C@@H]4CC[C@H]([C@H](C)CCCC(C)C)[C@@]4(C)CC[C@@H]32)C1
- Phosphatidylcholine (MNXM1564056; vmhM:pchol_hs), C10H18NO8P*2, charge 0, SMILES [*]C(=O)OCC(COP(=O)([O-])OCC[N+](C)(C)C)OC([*])=O
- cholesterol (MNXM726122; chebi:16113), C27H46O, charge 0, SMILES CC(C)CCC[C@@H](C)[C@H]1CC[C@H]2[C@@H]3CC=C4C[C@@H](O)CC[C@]4(C)[C@H]3CC[C@]12C

The same reaction in each source database:
- VMH LCAT8e: cholesterol + Phosphatidylcholine => cholesterol ester + 1-Linoleoylglycerophosphocholine (Delta 9,12)
